Hgs (MGI:MGI:104681)
GO-CAM causal activity model. Organism: Mus musculus.

Other statements:
- Hgs (located in cytoplasm) [direct assay: PMID 7565774]